Organism: Homo sapiens

Steps in order:

Step 1: Phosphorylation reaction
Equation: IKK beta + IKK alpha → IKK beta_p {phosphorylated} + IKK alpha_p {phosphorylated}
Location: cytosol
Enzyme or catalyst: RIP [extrinsic component of cytoplasmic side of plasma membrane]
Where:
  IKK beta: any of IKBKB
  IKK alpha: any of CHUK
  IKK beta_p: any of IKBKB
  IKK alpha_p: any of CHUK
  RIP: any of RIPK2, RIPK3, RIPK1
Evidence (PubMed): 15653317, 16537970
Next: step 2

Step 2: Phosphorylation reaction
Equation: IkB → IkB_p {phosphorylated}
Location: cytosol
Enzyme or catalyst: IKK complex_p, I-kappaB phosphorylation
Where:
  IkB: any of NFKBIA, NFKBIB, NFKBIE
  IkB_p: any of NFKBIA, NFKBIB, NFKBIE
  IKK complex_p = complex of IKK gamma, IKK beta_p {phosphorylated}, IKK alpha_p {phosphorylated}
  IKK gamma: any of IKBKG
Evidence (PubMed): 15653317, 16537970
Next: step 3

Step 3: Ubiquitination reaction
Equation: IkB_p {phosphorylated} → IkB_p_ub {ubiquitinated, phosphorylated}
Location: cytosol
Where:
  IkB_p_ub: any of NFKBIA, NFKBIB, NFKBIE
Evidence (PubMed): 15653317
Next: step 4

Step 4: Dissociation
Equation: IkB:NFkB {form 2} → IkB_p_ub {ubiquitinated, phosphorylated} + NFkB {form 1}
Location: cytosol
Where:
  IkB:NFkB {form 2} = complex of IkB_p_ub {ubiquitinated, phosphorylated}, NFkB {form 1}
  NFkB {form 1} = complex of p50, p65
  p50: any of NFKB1
  p65: any of RELA
Evidence (PubMed): 15653317, 16537970
Next: step 5

Step 5: Translocation
Equation: NFkB {form 1} [cytosol] → NFkB {form 1} [nucleus]
Evidence (PubMed): 15653317, 16537970

Participating genes (11): CHUK, IKBKB, IKBKG, NFKB1, NFKBIA, NFKBIB, NFKBIE, RELA, RIPK1, RIPK2, RIPK3

Pathway: IKK-NFkB cascade ( TNFR1 signaling pathway )
INOH (Pathway Commons 12) MI0015522; GO: canonical NF-kappaB signal transduction (GO:0007249)

Evidence (PubMed): 15653317, 16537970